Protein: CCND1 (cyclin D1)
Species: Homo sapiens
Database: PhosphoSitePlus regulatory sites
Protein type: Activator; Cell cycle regulation; Nuclear receptor co-regulator; Oncoprotein
UniProt: P24385

Modified sites with a known effect (8):
- K33 ubiquitylation: RVLRAMLkAEETCAP | domain Cyclin_N | function: protein degradation | process: cell cycle regulation; cell growth, inhibited | PMID 30224477
- K46 ubiquitylation: APSVSYFkCVQKEVL | domain Cyclin_N | function: protein degradation | process: cell cycle regulation; cell growth, inhibited | PMID 30224477
- K50 ubiquitylation: SYFKCVQkEVLPSMR | domain Cyclin_N | function: protein degradation | process: cell cycle regulation; cell growth, inhibited | PMID 30224477
- K112 ubiquitylation: TCMFVASkMKETIPL | domain Cyclin_N | function: protein degradation | process: cell cycle regulation; cell growth, inhibited | PMID 30224477
- K114 ubiquitylation: MFVASKMkETIPLTA | domain Cyclin_N | function: protein degradation | process: cell cycle regulation; cell growth, inhibited | PMID 30224477
- K269 ubiquitylation: AQQNMDPkAAEEEEE | domain Cyclin_C | function: protein degradation; molecular association, regulation; intracellular localization | process: cell growth, inhibited | protein binding: PSMD7 (induced) | PMID 19767775
- T286 phosphorylation: EEVDLACtPTDVRDV | function: protein degradation; molecular association, regulation; ubiquitination; intracellular localization | process: cell cycle regulation; carcinogenesis, inhibited; cell growth, induced; apoptosis, induced; cell growth, inhibited; cell growth, altered | protein binding: AMBRA1 (induced); BTRC (induced); CDK2 (disrupted); WDR77 (disrupted); FBXO31 (induced); CDK4 (disrupted); SMARCA4 (disrupted); Exportin-1 (induced); CRYAB (induced); PRMT5 (disrupted) | PMID 10766840; 11751903; 15735756; 16153639; 16504004; 16732330; 17046823; 17081987; 18650423; 19412162; 19767775; 20951943; 24119401; 32944401; 33139730; 33521925; 33854232; 33854239; 36106050; 37301510; 38051674
- T288 phosphorylation: VDLACTPtDVRDVDI | function: protein degradation; intracellular localization | PMID 10766840; 17046823
